Pathway: galactose metabolism
Organism: Arabidopsis thaliana (Mouse-ear cress)

Class: Carbohydrate metabolism

Member: Galactokinase, gene GAL1 (At3g06580), UniProt Q9SEE5, EC 2.7.1.6
  alpha-D-galactose + ATP = alpha-D-galactose 1-phosphate + ADP + H(+) [RHEA:13553] PMID:19509290
  Cofactors: Mg(2+), Mn(2+), Ca(2+)
Member: Bifunctional UDP-glucose 4-epimerase and UDP-xylose 4-epimerase 1, gene UGE1 (At1g12780), UniProt Q42605, EC 5.1.3.2, 5.1.3.5
  UDP-alpha-D-glucose = UDP-alpha-D-galactose [RHEA:22168] PMID:16644739, PMID:17496119, PMID:19754426, PMID:8615692
  UDP-beta-L-arabinopyranose = UDP-alpha-D-xylose [RHEA:11320] PMID:19754426
  Cofactors: NAD(+)
  Regulation: Strongly inhibited by UDP.
  Location: Cytoplasm
  Function: Catalyzes the interconversion between UDP-glucose and UDP-galactose and the interconversion between UDP-arabinose and UDP-xylose (PubMed:17496119, PubMed:8615692). Plays a role in D-galactose detoxification.
Member: UDP-glucose 4-epimerase 2, gene UGE2 (At4g23920), UniProt Q9T0A7, EC 5.1.3.2
  UDP-alpha-D-glucose = UDP-alpha-D-galactose [RHEA:22168] PMID:16644739, PMID:19754426
  Cofactors: NAD(+)
  Regulation: Enhanced activity by NaCl. Enhanced activity by NAD(+). Strongly inhibited by UDP.
  Location: Cytoplasm
  Evidence for the pathway: curator inference
Member: Bifunctional UDP-glucose 4-epimerase and UDP-xylose 4-epimerase 3, gene UGE3 (At1g63180), UniProt Q8LDN8, EC 5.1.3.2, 5.1.3.5
  UDP-alpha-D-glucose = UDP-alpha-D-galactose [RHEA:22168] PMID:16644739, PMID:17496119, PMID:19754426
  UDP-beta-L-arabinopyranose = UDP-alpha-D-xylose [RHEA:11320] PMID:19754426
  Cofactors: NAD(+)
  Regulation: Strongly inhibited by UDP.
Member: UDP-glucose 4-epimerase 4, gene UGE4 (At1g64440), UniProt Q9C7W7, EC 5.1.3.2
  UDP-alpha-D-glucose = UDP-alpha-D-galactose [RHEA:22168] PMID:12419184, PMID:16644739, PMID:19754426
  Cofactors: NAD(+)
  Regulation: Inhibited by NaCl. Enhanced activity by NAD(+). Slightly inhibited by UDP.
  Location: Cytoplasm. Golgi apparatus, Golgi stack
  Evidence for the pathway: experimental (PMID:12419184, PMID:16644739, PMID:19754426)
Member: UDP-glucose 4-epimerase 5, gene UGE5 (At4g10960), UniProt Q9SN58, EC 5.1.3.2
  UDP-alpha-D-glucose = UDP-alpha-D-galactose [RHEA:22168] PMID:16644739, PMID:19754426
  Cofactors: NAD(+)
  Regulation: Enhanced activity by NaCl. Inhibited by UDP.
  Evidence for the pathway: curator inference
